MNXR193820: sodium-arsenate cotransport

Reaction: arsenate (MNXM1137656) [side 1] + Na(+) (MNXM27) [side 1] = arsenate (MNXM1137656) [side 2] + Na(+) (MNXM27) [side 2]
Mass and charge balanced. Transport between compartments.
Compounds:
- arsenate (MNXM1137656; chebi:48597), HAsO4, charge -2, SMILES [H]O[As](=O)([O-])[O-]
- Na(+) (MNXM27; chebi:29101), Na, charge 1, SMILES [Na+]

The same reaction in each source database:
- MetaCyc RXN-22325 (sodium-arsenate cotransport): arsenate [outside] + Na+ [outside] => arsenate [inside] + Na+ [inside]
